TTN (titin)
Signalling relations curated in SPIKE. Organism: Homo sapiens.

Upstream: ATM regulates (effect not stated) TTN by phosphorylation [Matsuoka 2007, PMID 17525332]
Interacts with: NEB (Y2H) [PMID 16902413]; FHL2 (IP) [PMID 16713569]; TRIM63 (Y2H) [PMID 18157088]; TCAP (IP) [PMID 16713569]; FLNA (Y2H) [PMID 16902413]; SMURF2 (Y2H) [PMID 18157088]; ACTA2 (Y2H) [PMID 17145710]; ACTN1 (IP) [PMID 16713569]; ACTN2 (Y2H) [PMID 16902413, 17145710]; PUF60 (IP) [PMID 17353931]; ASF1B (IP) [PMID 17353931]